MNXR191268: 2,4,6-trichlorophenol,FADH2:oxygen oxidoreductase (dechlorinating)

Reaction: FADH2 (MNXM1105762) + 2 H(+) (MNXM1) + 2,4,6-trichlorophenol (MNXM4958) + O2 (MNXM735438) = FAD (MNXM1364149) + 2,6-dichlorobenzoquinone (MNXM164089) + chloride (MNXM735978) + H2O (WATER)
Mass and charge balanced.
Compounds:
- FADH2 (MNXM1105762; chebi:58307), C27H33N9O15P2, charge -2, SMILES CC1=CC2=C(C=C1C)N(C[C@H](O)[C@H](O)[C@H](O)COP(=O)([O-])OP(=O)([O-])OC[C@H]1O[C@@H](N3C=NC4=C3N=CN=C4N)[C@H](O)[C@@H]1O)C1=C(N2)C(=O)NC(=O)N1
- H(+) (MNXM1; mnx:PROTON), H, charge 1, SMILES [H+]
- 2,4,6-trichlorophenol (MNXM4958; chebi:140426), C6H2Cl3O, charge -1, SMILES [O-]C1=C(Cl)C=C(Cl)C=C1Cl
- O2 (MNXM735438; chebi:15379), O2, charge 0, SMILES O=O
- FAD (MNXM1364149; chebi:57692), C27H33N9O15P2, charge 0, SMILES CC1=CC2=C(C=C1C)N(C[C@H](O)[C@H](O)[C@H](O)COP(=O)(O)OP(=O)(O)OC[C@H]1O[C@@H](N3C=NC4=C3N=CN=C4N)[C@H](O)[C@@H]1O)C1=NC(=O)NC(=O)C1=N2
- 2,6-dichlorobenzoquinone (MNXM164089; chebi:147298), C6H2Cl2O2, charge 0, SMILES O=C1C=C(Cl)C(=O)C(Cl)=C1
- chloride (MNXM735978; chebi:17996), Cl, charge -1, SMILES [Cl-]
- H2O (WATER; mnx:WATER), H2O, charge 0, SMILES [H]O[H]
EC numbers: 1.14.14.173 (2,4,6-trichlorophenol monooxygenase)

The same reaction in each source database:
- KEGG R05449 (2,4,6-trichlorophenol,FADH2:oxygen oxidoreductase (dechlorinating)): 2,4,6-Trichlorophenol + FADH2 + Oxygen <=> 2,6-Dichloro-p-benzoquinone + FAD + H2O + Cl-
- MetaCyc RXN-20721: 2,4,6-trichlorophenol + dioxygen + FADH2 => 2,6-dichloro-1,4-benzoquinone + chloride + H2O + FAD + H+
- Rhea 63412: 2,4,6-trichlorophenol + FADH2 + O2 = 2,6-dichlorobenzoquinone + FAD + chloride + H2O + H(+)
